Differentially expressed genes within the Wnt Signalling pathway
Global endometrial transcriptomic profiling: transient immune activation precedes tissue proliferation and repair in healthy beef cows. Cathriona Foley, et al. BMC Genomics. 2012;13:489-489. PMC3544567, F2

Differentially expressed genes within the Wnt Signalling pathway. Genes significantly elevated (P < 0.05) 15 DPP are in green and 30 DPP are in red.

Possible Homo sapiens genes, matched automatically to the figure's text: APC, CUL1, SKP1, RHOA
